Organism: Salmonella agona (strain SL483)

Member: Anaerobic nitric oxide reductase transcription regulator NorR, gene norR (SeAg_B2959), UniProt B5F363
  Function: Required for the expression of anaerobic nitric oxide (NO) reductase, acts as a transcriptional activator for at least the norVW operon. Activation also requires sigma-54.
  Evidence for the pathway: by sequence model
Member: Nitric oxide reductase FlRd-NAD(+) reductase, gene norW (SeAg_B2961), UniProt B5F365, EC 1.18.1.-
  2 reduced [nitric oxide reductase rubredoxin domain] + NAD(+) + H(+) = 2 oxidized [nitric oxide reductase rubredoxin domain] + NADH [RHEA:42960]
  Cofactors: FAD
  Location: Cytoplasm
  Function: One of at least two accessory proteins for anaerobic nitric oxide (NO) reductase. Reduces the rubredoxin moiety of NO reductase.
  Evidence for the pathway: by sequence model

Pathway: nitric oxide reduction (nitrogen metabolism) in Salmonella agona (strain SL483).
